# ACADS, acyl-CoA dehydrogenase, C-2 to C-3 short chain (Macaca mulatta)

Lipid-related gene in the LIPID MAPS Proteome Database (LMP013689). Gene ID 698196. UniProt F7BL23.

Alternate names: short-chain specific acyl-CoA dehydrogenase, mitochondrial; acyl-Coenzyme A dehydrogenase, C-2 to C-3 short chain;
Map Location: chromosome:11
Similarity: Belongs to the acyl-CoA dehydrogenase family.
KEGG pathways: Butanoate metabolism; Carbon metabolism; Fatty acid degradation; Fatty acid metabolism; Metabolic pathways; Valine, leucine and isoleucine degradation
GO function: acyl-CoA dehydrogenase activity (IEA); flavin adenine dinucleotide binding (IEA)
GO component: mitochondrion (IEA); nucleus (IEA)
Domains: Acyl-CoA dehydrogenase, conserved site; Acyl-CoA dehydrogenase/oxidase C-terminal; Acyl-CoA dehydrogenase/oxidase, N-terminal; Acyl-CoA dehydrogenase/oxidase, N-terminal and middle domain; Acyl-CoA oxidase/dehydrogenase, central domain